MNXR119090: 2-methylbutanoyl-CoA thioesterase

Reaction: (2S)-2-methylbutanoyl-CoA + H2O = H(+) + CoA + 2-methylbutanoate
Mass and charge balanced.
Compounds:
- (2S)-2-methylbutanoyl-CoA (MNXM1364163; chebi:88166), C26H40N7O17P3S, charge -4, SMILES CC[C@H](C)C(=O)SCCNC(=O)CCNC(=O)[C@H](O)C(C)(C)COP(=O)([O-])OP(=O)([O-])OC[C@H]1O[C@@H](N2C=NC3=C2N=CN=C3N)[C@H](O)[C@@H]1OP(=O)([O-])[O-]
- H2O (WATER; mnx:WATER), H2O, charge 0, SMILES [H]O[H]
- H(+) (MNXM1; mnx:PROTON), H, charge 1, SMILES [H+]
- CoA (MNXM727276; chebi:57287), C21H32N7O16P3S, charge -4, SMILES CC(C)(COP(=O)([O-])OP(=O)([O-])OC[C@H]1O[C@@H](N2C=NC3=C2N=CN=C3N)[C@H](O)[C@@H]1OP(=O)([O-])[O-])[C@@H](O)C(=O)NCCC(=O)NCCS
- 2-methylbutanoate (MNXM9859; chebi:48946), C5H9O2, charge -1, SMILES CCC(C)C(=O)[O-]
EC numbers: 3.1.2

The same reaction in each source database:
- MetaCyc RXN-15031 (2-methylbutanoyl-CoA thioesterase): (2S)-2-methylbutanoyl-CoA + H2O => 2-methylbutanoate + coenzyme A + H+
- Rhea 66980: 2-methylbutanoyl-CoA + H2O = 2-methylbutanoate + CoA + H(+)
- ModelSEED rxn42485 (2-methylbutanoyl-CoA thioesterase): H2O + 2-Methylbutyryl-CoA = CoA + H+ + 2-Methylbutyrate
